GAB2
Type: protein
Organism: Homo sapiens
Identifier: Q9UQC2
Protein name: GRB2-associated-binding protein 2

Curated causal relations that act on it:
- GRB2 (Growth factor receptor-bound protein 2) up-regulates GAB2 by binding.
  Evidence (PMID 24737791; Homo sapiens, T-lymphocyte, leukemia cell, lymphoma cell): The signaling mechanism utilizes an adaptor protein, shc, which binds to a phosphotyrosine residue on the il-2/15r?, Resulting in activation of grb2 and onto akt via the shc-grb2-gab2-pi3k-akt signaling pathway to increase cell proliferation and/or survival
- ERK1/2 (protein family: MAPK3, MAPK1) up-regulates GAB2 by phosphorylation.
  Evidence (PMID 15356145; Homo sapiens; inferred from 70% family members): Phosphorylation of grb2-associated binder 2 on serine 623 by erk mapk regulates its association with the phosphatase shp-2 and decreases stat5 activation.We and others have demonstrated that il-2-induced tyrosine phosphorylation of gab2 and its interaction with its sh2 domain-containing partners, shp-2, p85 pi3k, and crkl (5, 26, 27). we report that pretreatment of kit 225 cells with the mek inhibitor u0126, strongly decreased the characteristic shift of gab2 in response to il-2 and increased gab2/shp-2 association, an effect that could be ascribed to erk phosphorylation of serine 623.
- FYN (Tyrosine-protein kinase Fyn) up-regulates the activity of GAB2 by phosphorylation.
  Evidence (PMID 33827252; Homo sapiens): Our studies show that Gab2 is activated by Fyn kinase upon the engagement of ligand to TNFR1, IL-1R, or TLR4. TNFα, IL-1β, and LPS induce Fyn kinase-mediated phosphorylation of Gab2.
- Gbeta (protein family: GNB5, GNB3, GNB1, GNB2, GNB4) up-regulates GAB2 by phosphorylation.
  Evidence (PMID 15356145; Homo sapiens; inferred from 70% family members): Phosphorylation of grb2-associated binder 2 on serine 623 by erk mapk regulates its association with the phosphatase shp-2 and decreases stat5 activation.We and others have demonstrated that il-2-induced tyrosine phosphorylation of gab2 and its interaction with its sh2 domain-containing partners, shp-2, p85 pi3k, and crkl (5, 26, 27). we report that pretreatment of kit 225 cells with the mek inhibitor u0126, strongly decreased the characteristic shift of gab2 in response to il-2 and increased gab2/shp-2 association, an effect that could be ascribed to erk phosphorylation of serine 623.
- JAK2 (Tyrosine-protein kinase JAK2) up-regulates GAB2 by phosphorylation at Tyr643 (TSDEKVDyVQVDKEK).
  Evidence (PMID 18644434; Homo sapiens, neutrophil): In vitro, activated jak2 directly phosphorylated specific gab2 tyrosine residues. Mutagenesis studies revealed that gab2 tyrosine 643 (y643) was a major target of jak2 in vitro, and a key residue for jak2-dependent phosphorylation in intact cells. Mutation of gab2 y643 inhibited g-csf-stimulated erk1/2 activation and shp2 binding to gab2.
- MAPK1 (Mitogen-activated protein kinase 1) up-regulates GAB2 by phosphorylation at Ser623 (ALDFQPSsPSPHRKP).
  Evidence (PMID 15356145; Homo sapiens): Phosphorylation of grb2-associated binder 2 on serine 623 by erk mapk regulates its association with the phosphatase shp-2 and decreases stat5 activation.We and others have demonstrated that il-2-induced tyrosine phosphorylation of gab2 and its interaction with its sh2 domain-containing partners, shp-2, p85 pi3k, and crkl (5, 26, 27). we report that pretreatment of kit 225 cells with the mek inhibitor u0126, strongly decreased the characteristic shift of gab2 in response to il-2 and increased gab2/shp-2 association, an effect that could be ascribed to erk phosphorylation of serine 623.
- MAPK3 (Mitogen-activated protein kinase 3) up-regulates GAB2 by phosphorylation at Ser623 (ALDFQPSsPSPHRKP).
  Evidence (PMID 15356145; Homo sapiens): Phosphorylation of grb2-associated binder 2 on serine 623 by erk mapk regulates its association with the phosphatase shp-2 and decreases stat5 activation.We and others have demonstrated that il-2-induced tyrosine phosphorylation of gab2 and its interaction with its sh2 domain-containing partners, shp-2, p85 pi3k, and crkl (5, 26, 27). we report that pretreatment of kit 225 cells with the mek inhibitor u0126, strongly decreased the characteristic shift of gab2 in response to il-2 and increased gab2/shp-2 association, an effect that could be ascribed to erk phosphorylation of serine 623.
- ZAP70 (Tyrosine-protein kinase ZAP-70) up-regulates the activity of GAB2 by phosphorylation at Tyr614 (KSTGSVDyLALDFQP).
  Evidence (PMID 11572860; Homo sapiens, T-lymphocyte): In the present study, we found that gab2 is phosphorylated by zap-70, associates with the tcr signaling complex, and acts as an inhibitory adaptor molecule via recruitment of shp-2 following tcr ligation.
- PTPN11 (Tyrosine-protein phosphatase non-receptor type 11) down-regulates GAB2 by dephosphorylation at Tyr614 (KSTGSVDyLALDFQP).
  Evidence (PMID 15170389; Homo sapiens): Expression of the gab2 tyr-614-->phe (y614f) mutant, defective in shp-2 association, prevents erk (extracellular-signal-regulated kinase) activation and expression of a luciferase reporter plasmid driven by the c-fos sre (serum response element), indicating that interaction of shp-2 with gab2 is required for erk activation in response to il-2.
- AKT (protein family: AKT1, AKT2, AKT3) down-regulates GAB2 by phosphorylation at Ser159 (LLRERKSsAPSHSSQ).
  Evidence (PMID 11782427; Homo sapiens): Pkb constitutively associates with gab2, phosphorylates gab2 on a consensus phosphorylation site, ser159, in vitro and inhibits gab2 tyrosine phosphorylation.
- AKT1 (RAC-alpha serine/threonine-protein kinase) down-regulates GAB2 by phosphorylation at Ser159 (LLRERKSsAPSHSSQ).
  Evidence (PMID 11782427; Homo sapiens): Pkb constitutively associates with gab2, phosphorylates gab2 on a consensus phosphorylation site, ser159, in vitro and inhibits gab2 tyrosine phosphorylation.